Regulator: TNKS
Type: protein
Organism: Homo sapiens
Identifier: O95271
Protein name: Poly [ADP-ribose] polymerase tankyrase-1

Targets:
- TNKS up-regulates the activity of RNF146 (indirect). PMID 21478859
- TNKS destabilizes GSK3B/Axin/APC (complex). PMID 19759537
- TNKS destabilizes AXIN1 by ADP-ribosylation. PMID 19759537
- TNKS destabilizes AXIN2 by ADP-ribosylation. PMID 19759537
- TNKS destabilizes BLZF1 by ADP-ribosylation. PMID 21478859
- TNKS destabilizes CASC3 by ADP-ribosylation. PMID 21478859
- TNKS destabilizes PSMF1 by ADP-ribosylation. PMID 23622245
- TNKS down-regulates the activity of TERF1 by ADP-ribosylation. PMID 11739745
- TNKS stabilizes TARDBP by binding. PMID 32409565
- TNKS destabilizes AXIN1 by ubiquitination. PMID 19759537
- TNKS destabilizes AXIN2 by ubiquitination. PMID 19759537